Camk2a-Dlg4-Grin1-Grin2b-Syngap1 complex
Organism: Rattus norvegicus
Source: CORUM 5.0

Subunits:
- Camk2a
- Dlg4
- Grin1
- Grin2b
- Syngap1